Reaction: Esculetin (MNXM1092960) [side 1] = Esculetin (MNXM1092960) [side 2]
Mass and charge balanced. Transport between compartments.

The same reaction in each source database:
- BiGG: Esculetin [extracellular] = Esculetin [cytosol]
- BiGG: Esculetin [model boundary] = Esculetin [extracellular]

Names: EX escut

Source identifiers: BiGG ESCUTt, BiGG EX_escut_e
MetaNetX MNXR156184
